Succinyl-CoA ligase

Organism: Saccharomyces cerevisiae S288C

Subunits:
Succinyl-CoA ligase [ADP-forming] subunit alpha, mitochondrial (LSC1, UniProt P53598), EC 6.2.1.5
Succinyl-CoA ligase [ADP-forming] subunit beta, mitochondrial (LSC2, UniProt P53312), EC 6.2.1.5

Reactions catalysed:
Succinyl-CoA + Phosphate + Guanosine diphosphate <=> Succinic acid + Coenzyme A + Guanosine triphosphate
Adenosine triphosphate + Itaconic acid + Coenzyme A => Adenosine diphosphate + Phosphate + Itaconyl-CoA